Pathway: daunorubicin biosynthesis
Organism: Streptomyces peucetius subsp. caesius

Class: Antibiotic biosynthesis

Member: Aklavinone 12-hydroxylase DnrF, gene dnrF, UniProt P72495, EC 1.14.13.180
  aklavinone + NADPH + O2 + H(+) = epsilon-rhodomycinone + NADP(+) + H2O [RHEA:37835] PMID:7961477
  Cofactors: FAD
  Function: Involved in the biosynthesis of the anthracyclines carminomycin, rhodomycin, daunorubicin (daunomycin) and doxorubicin (adriamycin) which are aromatic polyketide antibiotics that exhibit high cytotoxicity and are widely applied in the chemotherapy of a variety of cancers. Catalyzes the incorporation of a hydroxyl group at position C-11 of aklavinone, resulting in epsilon-rhodomycinone.
Member: Cytochrome P-450 monooxygenase DoxA, gene doxA, UniProt Q93MI2, EC 1.14.13.181
  13-deoxydaunorubicin + NADPH + O2 + H(+) = 13-dihydrodaunorubicin + NADP(+) + H2O [RHEA:37851] PMID:5365804
  13-dihydrodaunorubicin + NADPH + O2 + H(+) = daunorubicin + NADP(+) + 2 H2O [RHEA:37847] PMID:5365804
  13-deoxycarminomycin + NADPH + O2 + H(+) = 13-dihydrocarminomycin + NADP(+) + H2O [RHEA:56360] PMID:5365804
  13-dihydrocarminomycin + NADPH + O2 + H(+) = carminomycin + NADP(+) + 2 H2O [RHEA:56364] PMID:5365804
  daunorubicin + NADPH + O2 + H(+) = doxorubicin + NADP(+) + H2O [RHEA:15717] PMID:5365804
  Cofactors: heme
  Location: Cytoplasm
